Signaling pathway that metformin uses to regulate T cell and osteoclasts in autoimmune arthritis
Metformin Attenuates Experimental Autoimmune Arthritis through Reciprocal Regulation of Th17/Treg Balance and Osteoclastogenesis. Hye-Jin Son, et al. Mediators Inflamm. 2014;2014:973986. PMC4158168, F6

The signaling pathway that metformin uses to regulate T cell and osteoclasts in autoimmune arthritis.

Candidate Homo sapiens genes, from OCR of the figure and alias matching: TRAF6, MTOR, STAT3
Candidate Mus musculus genes, from OCR of the figure and alias matching: Traf6, Mtor, Stat3
